# The Sideroflexin (SFXN) Family (formerly the Mitochondrial Tricarboxylate Carrier (MTC) Family) (TC 2.A.54)

Transporter Classification Database family. Class 2: Electrochemical Potential-driven Transporters; subclass 2.A: Porters (uniporters, symporters, antiporters). 14 transport systems.

2.A.54.1.1  Mitochondrial serine (and possibly cystine and alanine) carrier, Sideroflexin-1 (SFXN1; SLC56A1), of 322 aas and probably 5 TMSs (Kory et al. 2018). This system is believed to be required for one-carbon metabolism because serine is converted into glycine and formate in the mitochondrion. SFXN1, an integral inner mitochondrial membrane (IMM) protein with an uneven number of transmembrane domains, is a TIM22 complex substrate. An SFXN1 deficiency leads to mitochondrial respiratory chain impairments, the most detrimental being to complex III (CIII) biogenesis, activity, and assembly, compromising coenzyme Q levels (Acoba et al. 2021). The CIII dysfunction is independent of one-carbon metabolism, the known primary role for SFXN1 as a mitochondrial serine transporter. Instead, SFXN1 supports CIII function by participating in heme and alpha-ketoglutarate metabolism. Thus, SFXN1-based amino acid transport impacts mitochondrial and cellular metabolic efficiency in multiple ways. The TIM22 complex mediates the import of sideroflexins which transport L- and D-serine and other amino acids, and it is therefore required for efficient mitochondrial one-carbon metabolism (Jackson et al. 2021). SFXN1 interacts with ATAD3 and HSD10, both associated with neurological disorders (Tifoun et al. 2022).
Example: SFXN1 of Homo sapiens [Eukaryotes]
Substrates: L-cystine, L-cysteine, L-alanine, L-serine
Protein: SFXN1 (Q9H9B4) - Sideroflexin-1 - Homo sapiens (Human) - 3 TMS - Mitochondrion membrane / Multi-pass membrane protein

2.A.54.1.2  Hypothetical 36.7 KDa protein AH6.2 Eukaryotes AH6.2 of Caenorhabditis elegans
Protein: sfxn-1.1 (Q09201) - Sideroflexin-1.1 - Caenorhabditis elegans - 5 TMS - Mitochondrion membrane / Multi-pass membrane protein
PMIDs: 9851916
Pfam: PF03820

2.A.54.1.3  Sideroflexin-4 (Breast cancer resistance marker 1) or SFXN4 (SLC56A4) of 337 aas and 6 TMSs in a 2 +2 + 2 TMS arrangement. It has been found mutated in mice with siderocytic anemia (Zheng et al. 2003).
Example: Sideroflexin-4 of Homo sapiens [Animals]
Substrates: iron(3+)
Protein: SFXN4 (Q6P4A7) - Sideroflexin-4 - Homo sapiens (Human) - 5 TMS - Mitochondrion membrane / Multi-pass membrane protein
PMIDs: 14756423, 15164054, 15489334, 19608861, 21269460
Pfam: PF03820

2.A.54.1.4  Probable mitochondrial transport protein FSF1 (Fungal sideroflexin-1)FungiFSF1 of Saccharomyces cerevisiae
Substrates: iron(3+)
Protein: FSF1 (Q12029) - Sideroflexin FSF1 - Saccharomyces cerevisiae (strain ATCC 204508 / S288c) (Baker's yeast) - 5 TMS - Mitochondrion membrane / Multi-pass membrane protein
PMIDs: 8896271, 9169874, 14562095, 14562106, 16823961, 17240176
Pfam: PF03820

2.A.54.1.5  Sideroflexin-5 (SFXN5; SLC56A5) of 342 aas and 5 TMSs in a 1 + 2 + 2 TMS arrangement. The identification and characterization of the human sideroflexin 5 gene, and its high expression in the brain have been reported (Lockhart et al. 2002). It does not appear to be a Parkinson disease protein but may be a citrate transporter. It is 99% identical to the human ortholog.
Example: Sfxn5 of Mus musculus [Animals]
Substrates: iron(3+)
Protein: Sfxn5 (Q925N0) - Sideroflexin-5 - Mus musculus (Mouse) - 5 TMS - Mitochondrion membrane / Multi-pass membrane protein
PMIDs: 16141072, 11274051
Pfam: PF03820

2.A.54.1.6  Sideroflexin-3, Sfxn3 or SLC56A3, of 321 aas and 4 TMSs in a 2 + 2 TMS arrangement. It is an α-synuclein-dependent mitochondrial protein that regulates synaptic morphology (Amorim et al. 2017). It is highly expressed in mature neurons of the mouse, with expression developing as development occurs from birth to adulthood. Within neurons, Sfxn3 localizes to mitochondria in all major neuronal compartments (Rivell et al. 2019). The human ortholog is 94% identical to the mouse protein. Association of poly(rC)-binding protein-2 with sideroflexin-3 through TOM20 allows iron entry into mitochondria (Mi et al. 2024).
Example: Sfxn3 of Mus musculus [Animals]
Substrates: iron(3+)
Protein: Sfxn3 (Q91V61) - Sideroflexin-3 - Mus musculus (Mouse) - 4 TMS - Mitochondrion membrane / Multi-pass membrane protein
PMIDs: 11274051, 16141072, 15489334
Pfam: PF03820

2.A.54.1.7  Tricarboxylic acid (TCA) transporter of 327 aas and 6 TMSs. Found to be essential for bloodstream-form Trypanosoma brucei through a genome-wide RNAi screen (Schmidt et al. 2018).
Example: TCA carrier of Trypanosoma brucei
Substrates: tricarboxylic acid
Protein: Tb09.160.2910 (Q38FB0) - Tricarboxylate carrier, putative - Trypanosoma brucei brucei (strain 927/4 GUTat10.1) - 6 TMS

2.A.54.1.8  Sideroflexin 2, SFXN2, TMEM241 or SLC56A2, of 322 aas and 5 or 6 TMSs in a 1 or 2 + 2 + 2 TMS arrangement. SFXN2 is involved in mitochondrial iron metabolism and is localized to the mitochondrial inner membrane (Mon et al. 2019). SFXN2-knockout (KO) cells have an increased mitochondrial iron content and decreases in the heme content and heme-dependent enzyme activities. By contrast, the activities of iron-sulfur cluster-dependent enzymes were unchanged. Abnormal iron metabolism impaired mitochondrial respiration in SFXN2-KO cells and accelerated iron-mediated death (Mon et al. 2019). It may exert its effects by alterning heme biosynthesis.
Example: SFXN2 of Homo sapiens
Protein: SFXN2 (Q96NB2) - Sideroflexin-2 - Homo sapiens (Human) - 4 TMS - Mitochondrion membrane / Multi-pass membrane protein

2.A.54.1.9  Sideroflexin4, SFXN4, of 479 aas and possibly 7 TMSs in a 1 + 2 + 2 + 2 TMS arrangement, is important for mitochondrial function. Macrocytic anemia and mitochondriopathy result from a defect in SFXN4in humans (Hildick-Smith et al. 2013).
Example: SFXN4 of Sturnus vulgaris
Protein: XP_014742247.1 - PREDICTED: LOW QUALITY PROTEIN: sideroflexin-4 - Sturnus vulgaris - 7 TMS

2.A.54.1.10  Sideroflexin-4 isoform X4 of 327 aas and 7 probable TMSs in a 1 + 2 + 2 + 2 TMS arrangement. Sideroflexin 4 affects Fe-S cluster biogenesis, iron metabolism, mitochondrial respiration and heme biosynthetic enzymes (Paul et al. 2019; Gyimesi and Hediger 2020).
Example: SFXN4 of Pogona vitticeps
Substrates: iron chelate
Protein: XP_020642133.1 - sideroflexin-4 isoform X4 - Pogona vitticeps - 7 TMS

2.A.54.1.11  Uncharacterized protein of 331 aas and 6 putative TMSs in a 2 + 2 + 2 TMS arrangement.
Example: UP of Peronospora effusa
Protein: RQM16006.1 - hypothetical protein DD237_004461 - Peronospora effusa - 4 TMS

2.A.54.1.12  Putative tricarboxylate/iron carrier of 332 aas and 5 or 6 TMSs in a 1 or 2 + 2 + 2 TMS arrangment.
Example: UP of Glomus cerebriforme
Protein: RIA95897.1 - Tricarboxylate/iron carrier - Glomus cerebriforme - 4 TMS

2.A.54.1.13  Sideroflexin 5 of 310 aas and 5 TMSs in a 1 + 2 + 2 TMS arrangement.
Example: SFXN5 of Chrysochromulina tobinii
Protein: KOO27619.1 - sideroflexin 5 - Chrysochromulina tobinii - 3 TMS

2.A.54.1.14  Sideroflexin 3 (SFXN3) with 308 aas and 4 putative C-terminal TMSs. It may form a complex with poly(rC)-binding protein-2, PCBP2 (335 aas and possibly 4 N-terminal TMSs; AAI07689.1) and TOM20 (145 aas and possibly 1 N-terminal TMS; NP_055580.1) (Mi et al. 2024). This complex may serve as an iron entry pathway into mitochondria (Mi et al. 2024).
Example: Sideroflexin 3 - PCBP2 - Tom20 complex of Homo sapiens
Substrates: iron(2+)
Proteins: NP_001374961.1 - sideroflexin-3 isoform 3 - Homo sapiens - 4 TMS; AAI07689.1 - PCBP2 protein - Homo sapiens - 1 TMS; NP_055580.1 - mitochondrial import receptor subunit TOM20 homolog - Homo sapiens - 1 TMS